Organism: Escherichia coli O157:H7 (strain EC4115 / EHEC)

Sub-pathway: XMP from xanthine
Step 1 of 1: Xanthine-guanine phosphoribosyltransferase, gene gpt (ECH74115_0283), UniProt B5Z1I2, EC 2.4.2.-, 2.4.2.22
  guanine + 5-phospho-alpha-D-ribose 1-diphosphate => GMP + diphosphate [RHEA:25424]
  xanthine + 5-phospho-alpha-D-ribose 1-diphosphate => XMP + diphosphate [RHEA:10800]
  hypoxanthine + 5-phospho-alpha-D-ribose 1-diphosphate => IMP + diphosphate [RHEA:17973]
  Cofactors: Mg(2+)
  Location: Cell inner membrane; Peripheral membrane protein
  Function: Purine salvage pathway enzyme that catalyzes the transfer of the ribosyl-5-phosphate group from 5-phospho-alpha-D-ribose 1-diphosphate (PRPP) to the N9 position of the 6-oxopurines guanine and xanthine to form the corresponding ribonucleotides GMP (guanosine 5'-monophosphate) and XMP (xanthosine 5'-monophosphate), with the release of PPi. To a lesser extent, also acts on hypoxanthine.
  Evidence for the pathway: by sequence model

Pathway: XMP biosynthesis via salvage pathway (purine metabolism) in Escherichia coli O157:H7 (strain EC4115 / EHEC).
